Subunit: A8K0B5
Organism: Homo sapiens

Complexes listed under this subunit:
A8K0B5 x2 [PDB; PDB:5yzj, PDB:5yzl, PDB:5yz1]